Relations between molecules in a Homo sapiens pathway from INOH.
The pairs below are inferred automatically from reactions and complexes. Any citations are for those, not for the pair itself. Where INOH names a whole class, such as kinases, every member is listed, tested or not.

BMPR2 changes the state of BMPR1A, BMPR1B [PMID 7644468, 7791754, 11752591, 14687659, 16762360, 18021936].
TAB1 changes the state of MAP3K7 [PMID 8638164, 9878061, 10702308, 10838074, 11323434, 12609980 and 14 more].
BMPR2 controls phosphorylation of BMPR1A, BMPR1B [PMID 11752591, 14687659, 16762360, 18021936].
Found in complexes with one another: BMPR1A, BMPR1B, BMPR2, MAP3K7, TAB1, XIAP [PMID 11460167, 11752591, 12242293, 12620219, 14687659, 14743216 and 5 more].
Found in complexes with one another: BMP2, BMPR1A, BMPR1B, BMPR2 [PMID 10232991, 10881198, 11752591, 14687659, 15871923].
Found in complexes with one another: MAP3K7, SMAD6 [PMID 14687659].

Genes (8): BMP2, BMPR1A, BMPR1B, BMPR2, MAP3K7, SMAD6, TAB1, XIAP

Pathway: BMP2 signaling pathway(through TAK1) ( BMP2 signaling(through TAK1) )